# KATNAL2
Type: protein
Organism: Homo sapiens
Identifier: Q8IYT4
Protein name: Katanin p60 ATPase-containing subunit A-like 2

Targets:
KATNAL2 up-regulates Acrosome_assembly (phenotype) (indirect). PMID 28347630
KATNAL2 up-regulates the activity of KATNB1 by binding. PMID 10751153
KATNAL2 destabilizes TUBD1 by binding. PMID 29136647
KATNAL2 destabilizes TUBE1 by binding. PMID 29136647